Mir1983 (MGI:MGI:3837223)
Organism: Mus musculus
Type: Gene Ontology causal activity model

Annotated activities:
- Mir1983 acts causally upstream of or within long-term synaptic potentiation [PMID 25858512]
- Mir1983 acts causally upstream of or within cellular response to amino acid stimulus (occurs in liver) [PMID 20548288]